Relations of Homo sapiens RAB36 in Comparative Toxicogenomics Database, through Pathway Commons
Pathway Commons computed the links between genes from records about chemicals. Many just mean that two genes share a chemical or a treatment in the cited papers.

RAB36 has its expression controlled by ESR2 [PMID 20404318].
RAB36 is affected by 17beta-estradiol [PMID 14699072, 20404318]; Aflatoxin B2 alpha [PMID 30157460]; Resveratrol [PMID 23557933]; acrylamide [PMID 32763439]; aflatoxin B1 [PMID 30157460]; benzo[a]pyrene [PMID 30157460]; benzo[e]pyrene [PMID 30157460]; bisphenol A [PMID 29275510]; butanal [PMID 26079696]; fonofos [PMID 22847954]; iron dichloride [PMID 35984750]; methapyrilene [PMID 30157460]; parathion [PMID 22847954]; rotenone [PMID 29955902]; terbufos [PMID 22847954]; valproic acid [PMID 15901671, 23179753, 25979313].